Aristolochene (cpd01370) in ModelSEED biochemistry

formula C15H24, charge 0, mass 204.0; SMILES C=C(C)[C@H]1CC=C2CCC[C@H](C)[C@@]2(C)C1; InChIKey YONHOSLUBQJXPR-KCQAQPDRSA-N

Synonyms: (+)-Aristolochene; (+)-aristolochene; (1S,7S,8aR)-aristolochene; (4S,4aR,6S)-4,4a-dimethyl-6-(prop-1-en-2-yl)-1,2,3,4,4a,5,6,7-octahydronaphthalene; 7betaH-eremophila-9,11-diene

KEGG C02004; MetaCyc ARISTOLOCHENE; ChEBI 43445

Formed in:
- Farnesyldiphosphate => PPi + Aristolochene (rxn01658, EC 4.2.3.9)
Consumed in:
- Aristolochene => PR Toxin (rxn02692)